Relations of Homo sapiens PRSS50 in Comparative Toxicogenomics Database, through Pathway Commons

PRSS50 is affected by alantolactone [PMID 24252419]; benzo[a]pyrene [PMID 27901495]; sunitinib [PMID 31533062].